Organism: Rattus norvegicus
Source: PhosphoSitePlus regulatory sites

Modified sites with a known effect (3):
- S51 phosphorylation: TQVMNRPsSISWDGL | domain PBP | function: enzymatic activity, inhibited; phosphorylation; enzymatic activity, induced | process: signaling pathway regulation | note: regulates ?-AR signaling through inhibition of GRK2 activity,; primes phosphorylation at S153 further enhancing PKA activity | PMID 35696587
- S52 phosphorylation: QVMNRPSsISWDGLD | domain PBP | function: phosphorylation | note: inhibits phosphorylation at S51 | PMID 35696587
- S153 phosphorylation: RGKFKVEsFRKKYHL | domain PBP | function: molecular association, regulation; enzymatic activity, inhibited; activity, inhibited; enzymatic activity, induced | process: signaling pathway regulation | protein binding: RAF1 (disrupted) | note: regulates ?-AR signaling through inhibition of GRK2 activity,; BK-induced functional DOR competence in sensory neurons; RKIP inhibits MAP kinase activation in response to growth factors or PKC activators, and PKC can regulate Raf-1 signaling through phosphorylation of RKIP. Classical and atypical PKCs phosphorylate RKIP on Ser-153, which results in the displacement of RKIP from Raf-1, freeing Raf-1 to activate downstream targets.. ; enhances PKA activity | PMID 12551925; 27568556; 35696587

Protein: Pebp1 (phosphatidylethanolamine binding protein 1)
Protein type: Lipid-binding; Protein kinase, regulatory subunit
UniProt: P31044
